Organism: Homo sapiens
Source: PhosphoSitePlus regulatory sites

Modified sites with a known effect (1):
- S340 phosphorylation: KSIQDVRsDDEDYEE | function: enzymatic activity, induced | PMID 26887952

Protein: CERS3 (ceramide synthase 3)
Protein type: DNA-binding; EC 2.3.1.24; Membrane protein, integral; Membrane protein, multi-pass
UniProt: Q8IU89
